SCF(TIR1) ubiquitin ligase complex, variant CUL1-RBX1A-ASK4
Organism: Arabidopsis thaliana
Complex Portal accession: CPX-1517
Also called: CRL1 complex; Cullin-RING Ligase 1 complex; Cullin-RING ubiquitin Ligase 1 complex; Cullin-Really Interesting New Gene E3 Ligase 1; Cullin-RING E3 ubiquitin ligase 1; SCF-TIR1 ubiquitin-ligase complex
Assembly: Heterotetramer

SCF-TIR1 is a member of the SCF (Skp1-Cullin-F-box) E3 ubiquitin ligase family, which catalyse the last step of ubiquitination cascade, promoting transfer of ubiquitin from an E2 enzyme to form a covalent bond with a substrate lysine. It perceives auxin signal and degrades Aux/IAA transcription repressors.

Properties: CUL1 is elongated and functions as a scaffold in the complex. ASK4 binds to the N-terminal region of CUL1 and acts as an adapter recruiting the F-box protein TIR1 which binds to indole-3-acetic acid (IAA) and the substrate, Aux/IAA transcription repressors. RBX1A binds to the C-terminal cullin-homology domain of CUL1 and recruits E2 enzyme. The leucine-rich repeat domain of TIR1 contains an inositol hexakisphosphate co-factor and recognizes auxin and the Aux/IAA polypeptide substrate through a single surface pocket. Anchored to the base of the TIR1 pocket, auxin binds to a partially promiscuous site. Docked on top of auxin, the Aux/IAA substrate peptide occupies the rest of the TIR1 pocket and completely encloses the hormone-binding site. By filling in a hydrophobic cavity at the protein interface, auxin enhances the TIR1-substrate interactions by acting as a molecular glue.

Gene Ontology: response to auxin (GO:0009733); SCF ubiquitin ligase complex (GO:0019005); auxin-activated signaling pathway (GO:0009734)

Components:
myo-inositol hexakisphosphate (CHEBI:17401), 1 copy
zinc(2+) (CHEBI:29105), 3 copies
TIR1 (Protein TRANSPORT INHIBITOR RESPONSE 1, UniProt Q570C0), 1 copy
RBX1A (RING-box protein 1a, UniProt Q940X7), 1 copy
CUL1 (Cullin-1, UniProt Q94AH6), 1 copy
ASK4 (SKP1-like protein 4, UniProt Q9LNT9), 1 copy

Ligands: indole-3-acetic acid (IAA) (CHEBI:16411)
EC: 2.3.2.27
Evidence: biological system reconstruction evidence based on inference from background scientific knowledge used in manual assertion (ECO:0005547)
References: PMID 17410169, PMID 21554755